Anti-Inflammatory Agents, Non-Steroidal
organism not stated, Comparative Toxicogenomics Database, MeSH D000894

Anti-Inflammatory Agents, Non-Steroidal results in decreased activity of protein:
- PTGS2 (PMID 12837940)
- TNF (PMID 21081778)

Anti-Inflammatory Agents, Non-Steroidal results in increased expression of:
- CYP2C9 (PMID 19445531)

Anti-Inflammatory Agents, Non-Steroidal results in increased activity of protein:
- PPARD (PMID 19748995)
